EDAR
Organism: Homo sapiens
Identifier: Q9UNE0
Protein name: Tumor necrosis factor receptor superfamily member EDAR

Regulation collected from pathway and interaction resources:
EDA (Ectodysplasin-A) activates EDAR [CellCall, CellChatDB, CellTalkDB, EMBRACE, Fantom5, Guide2Pharma, HINT, HPMR, HPRD, ICELLNET, KEGG, Ramilowski2015, SIGNOR, SPIKE, STRING, UniProt, Wang, Wojtowicz2020, connectomeDB2020, iTALK, scConnect; PMID 11039935, 11309369, 12084975, 11035039, 36765055, 10484778, 18304980, 17145710]
MAP3K14 (Mitogen-activated protein kinase kinase kinase 14) acts on EDAR [HPRD, PhosphoPoint, SPIKE; PMID 11035039, 17145710]
LILRB1 (Leukocyte immunoglobulin-like receptor subfamily B member 1) acts on EDAR [Cellinker, Wojtowicz2020; PMID 32822567]
FOXP3 (Forkhead box protein P3) regulates transcription of EDAR [HTRIdb; PMID 20554955]
Binding partners, no direction known: EDARADD [HINT, HPRD, KEGG; PMID 11882293, 20222921]; TRAF3 [HPRD, SPIKE; PMID 11035039, 17145710]

Intercellular roles and location: adhesion, cell adhesion, cell surface, extracellular, intracellular, plasma membrane, plasma membrane transmembrane, receptor, transmembrane